Mir466m (MGI:MGI:4834277)
GO-CAM causal activity model. Organism: Mus musculus.

Other statements:
- Mir466m (part of RISC complex) [PMID 23185045]